Reaction: NAD+ + H2O + 2-Methoxybenzaldehyde <-> NADH + H+ + o-Methoxybenzoate (SABIO-RK)

Homo sapiens: aldehyde dehydrogenase (NAD+) (EC 1.2.1.3), ALDH2 (P05091). Source: Kinetics and Specificity of Human Liver Aldehyde Dehydrogenases toward Aliphatic, Aromatic, and Fused Polycyclic Aldehydes (PMID 8605195).
  H2O + 2-Methoxybenzaldehyde + NAD+ => o-Methoxybenzoate + NADH + H+; tissue liver; pH 9.5, 25 °C; Km(2-Methoxybenzaldehyde) 8e-07 ± 5e-09 M, kcat 0.3667 ± 0.05 s^-1